adenosine + O2 = 5'-dehydroadenosine + H2O2
Rhea reaction RHEA:18185

Left side:
- adenosine: CHEBI:16335; formula C10H13N5O4, charge 0; SMILES Nc1ncnc2c1ncn2[C@@H]1O[C@H](CO)[C@@H](O)[C@H]1O
- O2 [dioxygen]: CHEBI:15379; formula O2, charge 0; SMILES O=O
Right side:
- 5'-dehydroadenosine: CHEBI:1958; formula C10H11N5O4, charge 0; SMILES Nc1ncnc2c1ncn2[C@@H]1O[C@H](C=O)[C@@H](O)[C@H]1O
- H2O2 [hydrogen peroxide]: CHEBI:16240; formula H2O2, charge 0; SMILES OO
Reaction SMILES (left to right): NC1=C2N=CN([C@@H]3O[C@H](CO)[C@@H](O)[C@H]3O)C2=NC=N1.O=O>>[H]C(=O)[C@H]1O[C@@H](N2C=NC3=C(N)N=CN=C32)[C@H](O)[C@@H]1O.[H]OO[H]
Status: approved, chemically balanced.
Cross-references: MetaCyc RXN-11786; KEGG R05696
Comment: RHEA:18185 part of RHEA:15489

Literature: PMID:16535726
